Oligosaccharyltransferase complex (Stt3A variant)

Organism: Homo sapiens

Subunits:
Dolichyl-diphosphooligosaccharide--protein glycosyltransferase subunit DAD1 (DAD1, UniProt P61803), EC 2.4.99.18. Essential subunit of the N-oligosaccharyl transferase (OST) complex which catalyzes the transfer of a high mannose oligosaccharide from a lipid-linked oligosaccharide donor to an asparagine residue within an Asn-X-Ser/Thr consensus motif in nascent polypeptide chains. N-glycosylation occurs cotranslationally and the complex associates with the Sec61 complex at the channel-forming translocon complex that mediates protein translocation across the endoplasmic reticulum (ER). Loss of the DAD1 protein triggers apoptosis (By similarity).
Dolichyl-diphosphooligosaccharide--protein glycosyltransferase 48 kDa subunit (DDOST, UniProt P39656), EC 2.4.99.18. Essential subunit of the N-oligosaccharyl transferase (OST) complex which catalyzes the transfer of a high mannose oligosaccharide from a lipid-linked oligosaccharide donor to an asparagine residue within an Asn-X-Ser/Thr consensus motif in nascent polypeptide chains.
Magnesium transporter protein 1 (MAGT1, UniProt Q9H0U3). May be involved in N-glycosylation through its association with N-oligosaccharyl transferase. May be involved in Mg(2+) transport in epithelial cells.
Dolichyl-diphosphooligosaccharide--protein glycosyltransferase subunit 1 (RPN1, UniProt P04843), EC 2.4.99.18. Essential subunit of the N-oligosaccharyl transferase (OST) complex which catalyzes the transfer of a high mannose oligosaccharide from a lipid-linked oligosaccharide donor to an asparagine residue within an Asn-X-Ser/Thr consensus motif in nascent polypeptide chains.
Dolichyl-diphosphooligosaccharide--protein glycosyltransferase subunit 2 (RPN2, UniProt P04844), EC 2.4.99.18. Essential subunit of the N-oligosaccharyl transferase (OST) complex which catalyzes the transfer of a high mannose oligosaccharide from a lipid-linked oligosaccharide donor to an asparagine residue within an Asn-X-Ser/Thr consensus motif in nascent polypeptide chains.
Dolichyl-diphosphooligosaccharide--protein glycosyltransferase subunit STT3A (STT3A, UniProt P46977), EC 2.4.99.18. Catalytic subunit of the N-oligosaccharyl transferase (OST) complex which catalyzes the transfer of a high mannose oligosaccharide from a lipid-linked oligosaccharide donor to an asparagine residue within an Asn-X-Ser/Thr consensus motif in nascent polypeptide chains. N-glycosylation occurs cotranslationally and the complex associates with the Sec61 complex at the channel-forming translocon complex that mediates protein translocation across the endoplasmic reticulum (ER). SST3A seems to be involved in complex substrate specificity. STT3A is present in the majority of OST complexes and mediates cotranslational N-glycosylation of most sites on target proteins, while STT3B-containing complexes are required for efficient cotranslational glycosylation and mediate glycosylation of sites that have been skipped by STT3A.